MNXR179717: ketose-bisphosphate aldolase class-II family protein

Reaction: acetophenone (MNXM1719) + 2 e(-) (MNXM861) = 1-phenylethanol (MNXM4946)
Not balanced or not checked.
Compounds:
- acetophenone (MNXM1719; chebi:27632), C8H8O, charge 0, SMILES CC(=O)C1=CC=CC=C1
- e(-) (MNXM861; chebi:10545)
- 1-phenylethanol (MNXM4946; chebi:669), C8H10O, charge 0, SMILES CC(O)C1=CC=CC=C1
EC numbers: 1.1.-.-

The same reaction in each source database:
- ModelSEED rxn31281 (ketose-bisphosphate aldolase class-II family protein; R_R05352_c): 1-Phenylethanol = 2 H+ + Acetophenone + 2 e-
